ZDB-PUB-181127-82 enabled by cep20 Drer
Organism: Danio rerio
Type: Gene Ontology causal activity model
Gene products: cep20

Activities:
1. activity of cep20 [mutant phenotype: PMID 30475641]
   is causally upstream of or within determination of left/right symmetry [mutant phenotype: PMID 30475641]

2. activity of cep20 [mutant phenotype: PMID 30475641]
   is causally upstream of or within cilium assembly [mutant phenotype: PMID 30475641]
Other statements:
- cep20
- cilium assembly
- molecular_function